Pathway: glycerol degradation via glycerol kinase pathway
Organism: Pseudothermotoga lettingae (strain ATCC BAA-301 / DSM 14385 / NBRC 107922 / TMO) (Thermotoga lettingae)

Class: Polyol metabolism

Sub-pathway: sn-glycerol 3-phosphate from glycerol
Step 1 of 1: Glycerol kinase, gene glpK (Tlet_1098), UniProt A8F679, EC 2.7.1.30
  glycerol + ATP = sn-glycerol 3-phosphate + ADP + H(+) [RHEA:21644]
  Regulation: Inhibited by fructose 1,6-bisphosphate (FBP).
  Function: Key enzyme in the regulation of glycerol uptake and metabolism. Catalyzes the phosphorylation of glycerol to yield sn-glycerol 3-phosphate.
  Evidence for the pathway: by sequence model
